Pathway figure: Plausible mechanistic pathway for the synthesis of 1,4-dihydropyridines
Paper: PMC6268638
